Cytokine-cytokine receptor interaction - Homo sapiens (human)
KEGG pathway hsa04060
Organism: Homo sapiens (human) (Eukaryotes > Animals > Mammals > Primates)
Class: Environmental Information Processing > Signaling molecules and interaction

Cytokines are soluble extracellular proteins or glycoproteins that are crucial intercellular regulators and mobilizers of cells engaged in innate as well as adaptive inflammatory host defenses, cell growth, differentiation, cell death, angiogenesis, and development and repair processes aimed at the restoration of homeostasis. Cytokines are released by various cells in the body, usually in response to an activating stimulus, and they induce responses through binding to specific receptors on the cell surface of target cells. Cytokines can be grouped by structure into different families and their receptors can likewise be grouped.

Interactions and regulation:
- IL6 activates the complex of IL6ST + IL6R.
- IFNA1 group (IFNA1, IFNA2, IFNA4, IFNA5, IFNA6, IFNA7, IFNA8, IFNA10, IFNA13, IFNA14, IFNA16, IFNA17, IFNA21) activates the complex of IFNAR2 + IFNAR1.
- TNF activates TNFRSF1A and TNFRSF1B.
- CCL1 activates CCR8 and ACKR4.
- CCL25 activates CCR9 and ACKR4.
- CCL19 activates ACKR4 and CCR7.
- CCL21 activates ACKR4 and CCR7.
- CCL3L3/CCL3/CCL3L1 activates CCR5.
- CCL4L1/CCL4/CCL4L2 activates CCR5.
- CXCL1/CXCL2/CXCL3 activates CXCR1 and CXCR2.
- CXCL6/CXCL5 activates CXCR1 and CXCR2.
- CXCL8 activates CXCR1 and CXCR2.
- IL2 activates the complex of IL2RG + IL2RB + IL2RA and the complex of IL2RG + IL2RB.
- IL4 activates the complex of IL4R + IL2RG.
- IL7 activates the complex of IL7R + IL2RG.
- IL11 activates the complex of IL11RA + IL6ST.
- IL12A/IL12B activates the complex of IL12RB2 + IL12RB1.
- IL23A activates the complex of IL12RB1 + IL23R.
- IFNB1 activates the complex of IFNAR2 + IFNAR1.
- IFNW1 activates the complex of IFNAR2 + IFNAR1.
- IFNK activates the complex of IFNAR2 + IFNAR1.
- IFNE activates the complex of IFNAR2 + IFNAR1.
- IFNG activates the complex of IFNGR2 + IFNGR1.
- LTA activates TNFRSF1A, TNFRSF1B, LTBR and TNFRSF14.
- LTB activates LTBR.
- TNFSF14 activates LTBR, TNFRSF14 and TNFRSF6B.
- FASLG activates TNFRSF6B and FAS.
- TGFB1 is linked to the complex of TGFBR1 + TGFBR2 (relation type not given).
- TGFB2 is linked to the complex of TGFBR1 + TGFBR2 (relation type not given).
- TGFB3 is linked to the complex of TGFBR1 + TGFBR2 and the complex of ACVRL1 + TGFBR2 (relation type not given).
- GDF15 is linked to TGFBR2 (relation type not given).
- BMP2 activates the complex of BMPR1A + ACVR2A, the complex of BMPR1A + ACVR2B, the complex of BMPR1A + BMPR2, the complex of ACVR2A + BMPR1B, the complex of BMPR1B + ACVR2B and the complex of BMPR2 + BMPR1B.
- BMP4 activates the complex of BMPR1A + ACVR2A, the complex of BMPR1A + ACVR2B, the complex of BMPR1A + BMPR2, the complex of ACVR2A + BMPR1B, the complex of BMPR1B + ACVR2B and the complex of BMPR2 + BMPR1B.
- GDF5 activates the complex of BMPR1A + ACVR2A, the complex of BMPR1A + ACVR2B, the complex of BMPR1A + BMPR2, the complex of ACVR2A + BMPR1B, the complex of BMPR1B + ACVR2B and the complex of BMPR2 + BMPR1B.
- GDF6 activates the complex of BMPR1A + ACVR2A, the complex of BMPR1A + ACVR2B, the complex of BMPR1A + BMPR2, the complex of ACVR2A + BMPR1B, the complex of BMPR1B + ACVR2B and the complex of BMPR2 + BMPR1B.
- CCL17 activates CCR4.
- CCL22 activates CCR4.
- CCL5 activates CCR4, CCR5, CCR3 and CCR1.
- PPBP activates CXCR2.
- PF4/PF4V1 activates CXCR3.
- CXCL9 activates CXCR3.
- CXCL10 activates CXCR3.
- CXCL11 activates CXCR3.
- IL9 activates the complex of IL9R + IL2RG.
- IL15 activates the complex of IL15RA + IL2RG + IL2RB.
- IL21 activates the complex of IL21R + IL2RG.
- EBI3/IL27 activates the complex of IL27RA + IL6ST.
- IL31 activates the complex of IL31RA + OSMR.
- IL1A activates the complex of IL1RAP + IL1R1 and IL1R2.
- IL1B activates the complex of IL1RAP + IL1R1 and IL1R2.
- IL1RN activates IL1R2.
- IL1RN inhibits the complex of IL1RAP + IL1R1.
- IL36RN activates the complex of IL1RAP + IL36R.
- TNFSF15 activates TNFRSF6B and TNFRSF25.
- TNFSF10 activates TNFRSF10B/TNFRSF10A, TNFRSF10C and TNFRSF10D.
- GDF2 is linked to the complex of ACVRL1 + ACVR2A and the complex of ACVRL1 + BMPR2 (relation type not given).
- BMP10 is linked to the complex of ACVRL1 + ACVR2A and the complex of ACVRL1 + BMPR2 (relation type not given).
- INHA is linked to ACVR2A and ACVR2B (relation type not given).
- BMP3 is linked to ACVR2B (relation type not given).
- GDF7 activates the complex of BMPR1A + ACVR2A, the complex of BMPR1A + ACVR2B, the complex of BMPR1A + BMPR2, the complex of ACVR2A + BMPR1B, the complex of BMPR1B + ACVR2B and the complex of BMPR2 + BMPR1B.
- BMP15 activates the complex of BMPR2 + BMPR1B.
- CCL3L3/CCL3/CCL3L1 activates CCR1.
- CCL8 activates CCR5, ACKR4, CCR2 and CCR1.
- CCL14 activates CCR1.
- CXCL13 activates CXCR3 and CXCR5.
- CXCL12 activates CXCR4 and ACKR3.
- CXCL16 activates CXCR6.
- TSLP activates the complex of CRLF2 + IL7R.
- IL3 activates the complex of IL3RA + CSF2RB.
- CLCF1 activates the complex of CNTFR + LIFR + IL6ST.
- CNTF activates the complex of CNTFR + LIFR + IL6ST.
- CTF1 activates the complex of LIFR + IL6ST.
- LIF activates the complex of LIFR + IL6ST.
- IL36A activates the complex of IL1RAP + IL36R.
- IL36B activates the complex of IL1RAP + IL36R.
- IL36G activates the complex of IL1RAP + IL36R.
- IL38 activates the complex of IL1RAP + IL36R.
- IL37 activates the complex of IL18RAP + IL18R1.
- IL18 activates the complex of IL18RAP + IL18R1.
- EDA activates EDAR.
- EDA activates EDA2R.
- NGF activates NGFR.
- GDF10 is linked to the complex of ACVR1B + ACVR2A (relation type not given).
- GDF11 is linked to the complex of TGFBR1 + ACVR2A, the complex of TGFBR1 + ACVR2B, the complex of ACVR1B + ACVR2A and the complex of ACVR1B + ACVR2B (relation type not given).
- CCL16 activates CCR1.
- CCL15/CCL23 activates CCR1.
- CCL15/CCL23 activates CCR3.
- CCL13 activates CCR1, CCR3, ACKR4 and CCR2.
- IL5 activates the complex of IL5RA + CSF2RB.
- CSF2 activates the complex of CSF2RB + CSF2RA.
- IL4 activates IL4R, the complex of IL13RA1 + IL4R and the complex of IL4R + IL13RA2.
- OSM activates the complex of LIFR + IL6ST.
- OSM activates the complex of OSMR + IL6ST.
- IL17A activates the complex of IL17RA + IL17RC.
- IL33 activates the complex of IL33R + IL1RAP.
- TNFSF11 activates TNFRSF11B and TNFRSF11A.
- TNFSF12 activates TNFRSF12A.
- CD70 activates CD27.
- TNFSF8 activates TNFRSF8.
- INHBA is linked to the complex of ACVR1B + ACVR2A and the complex of ACVR1B + ACVR2B (relation type not given).
- INHBB is linked to the complex of ACVR1B + ACVR2A, the complex of ACVR1B + ACVR2B, the complex of ACVR1C + ACVR2A and the complex of ACVR1C + ACVR2B (relation type not given).
- GDF1 is linked to the complex of ACVR1B + ACVR2A, the complex of ACVR1B + ACVR2B, the complex of ACVR1C + ACVR2A and the complex of ACVR1C + ACVR2B (relation type not given).
- GDF3 is linked to the complex of ACVR1B + ACVR2A, the complex of ACVR1B + ACVR2B, the complex of ACVR1C + ACVR2A and the complex of ACVR1C + ACVR2B (relation type not given).
- NODAL is linked to the complex of ACVR1B + ACVR2A, the complex of ACVR1B + ACVR2B, the complex of ACVR1C + ACVR2A and the complex of ACVR1C + ACVR2B (relation type not given).
- MSTN activates the complex of TGFBR1 + ACVR2B and the complex of ACVR1B + ACVR2B.
- BMP5 activates the complex of ACVR2A + ACVR1, the complex of ACVR1 + ACVR2B, the complex of BMPR2 + ACVR1, the complex of BMPR1A + ACVR2A, the complex of BMPR1A + ACVR2B, the complex of BMPR1A + BMPR2, the complex of BMPR1B + ACVR2A, the complex of BMPR1B + ACVR2B and the complex of BMPR2 + BMPR1B.
- BMP6 activates the complex of ACVR2A + ACVR1, the complex of ACVR1 + ACVR2B, the complex of BMPR2 + ACVR1, the complex of BMPR1A + ACVR2A, the complex of BMPR1A + ACVR2B, the complex of BMPR1A + BMPR2, the complex of BMPR1B + ACVR2A, the complex of BMPR1B + ACVR2B and the complex of BMPR2 + BMPR1B.
- BMP7 activates the complex of ACVR2A + ACVR1, the complex of ACVR1 + ACVR2B, the complex of BMPR2 + ACVR1, the complex of BMPR1A + ACVR2A, the complex of BMPR1A + ACVR2B, the complex of BMPR1A + BMPR2, the complex of BMPR1B + ACVR2A, the complex of BMPR1B + ACVR2B and the complex of BMPR2 + BMPR1B.
- BMP8A/BMP8B activates the complex of ACVR2A + ACVR1, the complex of ACVR1 + ACVR2B, the complex of BMPR2 + ACVR1, the complex of BMPR1A + ACVR2A, the complex of BMPR1A + ACVR2B, the complex of BMPR1A + BMPR2, the complex of BMPR1B + ACVR2A, the complex of BMPR1B + ACVR2B and the complex of BMPR2 + BMPR1B.
- CCL7 activates CCR1, CCR3 and CCR2.
- CCL2 activates CCR2.
- CCL11 activates CCR3.
- CCL24 activates CCR3.
- CCL26 activates CCR3.
- XCL1/XCL2 activates XCR1.
- IL13 activates the complex of IL13RA1 + IL4R, the complex of IL4R + IL13RA2, IL13RA1 and IL13RA2.
- IL10 activates the complex of IL10RB + IL10RA.
- IL19 activates the complex of IL20RA + IL20RB.
- IL17F activates the complex of IL17RA + IL17RC.
- IL17B activates IL17RB.
- IL17C activates IL17RE.
- CD40LG activates CD40.
- TNFSF9 activates TNFRSF9.
- TNFSF4 activates TNFRSF4.
- TNFSF18 activates TNFRSF18.
- GDF9 is linked to the complex of ACVR1B + BMPR2 (relation type not given).
- CCL27 activates CCR2, CCR3 and CCR10.
- CCL28 activates CCR3 and CCR10.
- CCL20 activates CCR6.
- CX3CL1 activates CX3CR1.
- EPO activates EPOR.
- CSH1 group (CSH1, CSH2, CSHL1, GH1, GH2) activates GHR.
- PRL activates PRLR.
- THPO activates MPL.
- IL20 activates the complex of IL20RA + IL20RB and the complex of IL22RA1 + IL20RB.
- IL24 activates the complex of IL20RA + IL20RB and the complex of IL22RA1 + IL20RB.
- IL22 activates the complex of IL10RB + IL22RA1.
- IL26 activates the complex of IL20RA + IL10RB.
- IL25 activates the complex of IL17RB + IL17RA.
- IL16 activates CD4.
- TNFSF13 activates TNFRSF17 and TNFRSF13B.
- TNFSF13B activates TNFRSF17, TNFRSF13B and TNFRSF13C.
- AMH is linked to the complex of ACVR1 + AMHR2 and the complex of BMPR1A + AMHR2 (relation type not given).
- CSF3 activates CSF3R.
- LEP activates LEPR.
- IFNL2/IFNL3 activates the complex of IL10RB + IFNLR1.
- IFNL1 activates the complex of IL10RB + IFNLR1.
- IL34 activates CSF1R.
- CSF1 activates CSF1R.

Genes:
- EBI3 (10148): Epstein-Barr virus induced 3 [K24476]
- GDF11 (10220): growth differentiation factor 11 [K22679]
- CCL26 (10344): C-C motif chemokine ligand 26 [K05514, K21096]
- CXCL13 (10563): C-X-C motif chemokine ligand 13 [K10032]
- CXCR6 (10663): C-X-C motif chemokine receptor 6 [K04191]
- TNFSF13B (10673): TNF superfamily member 13b [K05476]
- CCR9 (10803): C-C motif chemokine receptor 9 [K04184]
- CCL27 (10850): C-C motif chemokine ligand 27 [K16598]
- EDAR (10913): ectodysplasin A receptor [K05162]
- IL24 (11009): interleukin 24 [K05444, K22668]
- IL17F (112744): interleukin 17F [K05494]
- TNFRSF13C (115650): TNF receptor superfamily member 13C [K05151]
- CCR1 (1230): C-C motif chemokine receptor 1 [K04176]
- CCR3 (1232): C-C motif chemokine receptor 3 [K04178]
- CCR4 (1233): C-C motif chemokine receptor 4 [K04179]
- CCR5 (1234): C-C motif chemokine receptor 5 [K04180]
- CCR6 (1235): C-C motif chemokine receptor 6 [K04181]
- CCR7 (1236): C-C motif chemokine receptor 7 [K04182]
- CCR8 (1237): C-C motif chemokine receptor 8 [K04183]
- CNTF (1270): ciliary neurotrophic factor [K05420]
- CNTFR (1271): ciliary neurotrophic factor receptor [K05059]
- ACVR1C (130399): activin A receptor type 1C [K13568; EC 2.7.11.30]
- IL17RE (132014): interleukin 17 receptor E [K05168]
- IL31RA (133396): interleukin 31 receptor A [K22630]
- CSF1 (1435): colony stimulating factor 1 [K05453]
- CSF1R (1436): colony stimulating factor 1 receptor [K05090; EC 2.7.10.1]
- CSF2 (1437): colony stimulating factor 2 [K05427]
- CSF2RA (1438): colony stimulating factor 2 receptor subunit alpha [K05066]
- CSF2RB (1439): colony stimulating factor 2 receptor subunit beta [K04738]
- CSF3 (1440): colony stimulating factor 3 [K05423]
- CSF3R (1441): colony stimulating factor 3 receptor [K05061]
- CSH1 (1442): chorionic somatomammotropin hormone 1 [K05438]
- CSH2 (1443): chorionic somatomammotropin hormone 2 [K05438]
- CSHL1 (1444): chorionic somatomammotropin hormone like 1 [K05438]
- IL34 (146433): interleukin 34 [K22633]
- CTF1 (1489): cardiotrophin 1 [K05422]
- IL23R (149233): interleukin 23 receptor [K05065]
- GDF7 (151449): growth differentiation factor 7 [K04664, K20013]
- CX3CR1 (1524): C-X3-C motif chemokine receptor 1 [K04192]
- IFNLR1 (163702): interferon lambda receptor 1 [K05140]
- EDA (1896): ectodysplasin A [K05480]
- EPO (2056): erythropoietin [K05437]
- EPOR (2057): erythropoietin receptor [K05079]
- TNFRSF13B (23495): TNF receptor superfamily member 13B [K05150]
- CLCF1 (23529): cardiotrophin like cytokine factor 1 [K05421]
- IL17RA (23765): interleukin 17 receptor A [K05164]
- IL27 (246778): interleukin 27 [K22629]
- IL36RN (26525): interleukin 36 receptor antagonist [K05483]
- GDF1 (2657): growth differentiation factor 1 [K05495]
- GDF2 (2658): growth differentiation factor 2 [K05503]
- MSTN (2660): myostatin [K05497]
- GDF9 (2661): growth differentiation factor 9 [K22673]
- GDF10 (2662): growth differentiation factor 10 [K22674]
- AMH (268): anti-Mullerian hormone [K04665]
- GH1 (2688): growth hormone 1 [K05438]
- GH2 (2689): growth hormone 2 [K05438]
- AMHR2 (269): anti-Mullerian hormone receptor type 2 [K04672; EC 2.7.11.30]
- GHR (2690): growth hormone receptor [K05080]
- IL36B (27177): interleukin 36 beta [K05486]
- IL37 (27178): interleukin 37 [K05485]
- IL36A (27179): interleukin 36 alpha [K05484]
- IL17C (27189): interleukin 17C [K05491]
- IL17B (27190): interleukin 17B [K05490]
- TNFRSF21 (27242): TNF receptor superfamily member 21 [K05157]
- BMP10 (27302): bone morphogenetic protein 10 [K22670]
- CCR10 (2826): C-C motif chemokine receptor 10 [K04185]
- IFNL2 (282616): interferon lambda 2 [K05447, K22669]
- IFNL3 (282617): interferon lambda 3 [K05447, K22669]
- IFNL1 (282618): interferon lambda 1 [K05447]
- XCR1 (2829): X-C motif chemokine receptor 1 [K04193]
- CXCR3 (2833): C-X-C motif chemokine receptor 3 [K04188]
- CXCL17 (284340): C-X-C motif chemokine ligand 17 [K22627]
- RELL2 (285613): RELT like 2 [K26541]
- CXCL1 (2919): C-X-C motif chemokine ligand 1 [K05505]
- CXCL2 (2920): C-X-C motif chemokine ligand 2 [K05505]
- CXCL3 (2921): C-X-C motif chemokine ligand 3 [K05505]
- IL19 (29949): interleukin 19 [K05444]
- IFNE (338376): interferon epsilon [K05442]
- IFNA1 (3439): interferon alpha 1 [K05414]
- IFNA2 (3440): interferon alpha 2 [K05414]
- IFNA4 (3441): interferon alpha 4 [K05414]
- IFNA5 (3442): interferon alpha 5 [K05414]
- IFNA6 (3443): interferon alpha 6 [K05414]
- IFNA7 (3444): interferon alpha 7 [K05414]
- IFNA8 (3445): interferon alpha 8 [K05414]
- IFNA10 (3446): interferon alpha 10 [K05414]
- IFNA13 (3447): interferon alpha 13 [K05414]
- IFNA14 (3448): interferon alpha 14 [K05414]
- IFNA16 (3449): interferon alpha 16 [K05414]
- IFNA17 (3451): interferon alpha 17 [K05414]
- IFNA21 (3452): interferon alpha 21 [K05414]
- IFNAR1 (3454): interferon alpha and beta receptor subunit 1 [K05130]
- IFNAR2 (3455): interferon alpha and beta receptor subunit 2 [K05131]
- IFNB1 (3456): interferon beta 1 [K05415]
- IFNG (3458): interferon gamma [K04687]
- IFNGR1 (3459): interferon gamma receptor 1 [K05132]
- IFNGR2 (3460): interferon gamma receptor 2 [K05133]
- IFNW1 (3467): interferon omega 1 [K05440]
- BMP8A (353500): bone morphogenetic protein 8a [K16622]
- FAS (355): Fas cell surface death receptor [K04390]
- IL1A (3552): interleukin 1 alpha [K04383]
- IL1B (3553): interleukin 1 beta [K04519]
- IL1R1 (3554): interleukin 1 receptor type 1 [K04386]
- IL1RAP (3556): interleukin 1 receptor accessory protein [K04723]
- IL1RN (3557): interleukin 1 receptor antagonist [K05481]
- IL2 (3558): interleukin 2 [K05429]
- IL2RA (3559): interleukin 2 receptor subunit alpha [K05068]
- FASLG (356): Fas ligand [K04389]
- IL2RB (3560): interleukin 2 receptor subunit beta [K05069]
- IL2RG (3561): interleukin 2 receptor subunit gamma [K05070]
- IL3 (3562): interleukin 3 [K04736]
- IL3RA (3563): interleukin 3 receptor subunit alpha [K04737]
- IL4 (3565): interleukin 4 [K05430]
- IL4R (3566): interleukin 4 receptor [K05071]
- IL5 (3567): interleukin 5 [K05428]
- IL5RA (3568): interleukin 5 receptor subunit alpha [K05067]
- IL6 (3569): interleukin 6 [K05405]
- IL6R (3570): interleukin 6 receptor [K05055]
- IL6ST (3572): interleukin 6 cytokine family signal transducer [K05060]
- IL7 (3574): interleukin 7 [K05431]
- IL7R (3575): interleukin 7 receptor [K05072]
- CXCL8 (3576): C-X-C motif chemokine ligand 8 [K10030]
- CXCR1 (3577): C-X-C motif chemokine receptor 1 [K04175]
- IL9 (3578): interleukin 9 [K05432]
- CXCR2 (3579): C-X-C motif chemokine receptor 2 [K05050]
- IL9R (3581): interleukin 9 receptor [K05073]
- IL10 (3586): interleukin 10 [K05443]
- IL10RA (3587): interleukin 10 receptor subunit alpha [K05134]
- IL10RB (3588): interleukin 10 receptor subunit beta [K05135]
- IL11 (3589): interleukin 11 [K05417]
- IL11RA (3590): interleukin 11 receptor subunit alpha [K05056]
- IL12A (3592): interleukin 12A [K05406]
- IL12B (3593): interleukin 12B [K05425]
- IL12RB1 (3594): interleukin 12 receptor subunit beta 1 [K05063]
- IL12RB2 (3595): interleukin 12 receptor subunit beta 2 [K05064]
- IL13 (3596): interleukin 13 [K05435]
- IL13RA1 (3597): interleukin 13 receptor subunit alpha 1 [K05076]
- IL13RA2 (3598): interleukin 13 receptor subunit alpha 2 [K05077]
- IL15 (3600): interleukin 15 [K05433]
- IL15RA (3601): interleukin 15 receptor subunit alpha [K05074]
- IL16 (3603): interleukin 16 [K22628]
- TNFRSF9 (3604): TNF receptor superfamily member 9 [K05146]
- IL17A (3605): interleukin 17A [K05489]
- IL18 (3606): interleukin 18 [K05482]
- INHA (3623): inhibin subunit alpha [K05500]
- INHBA (3624): inhibin subunit beta A [K04667]
- INHBB (3625): inhibin subunit beta B [K04667, K22687]
- INHBC (3626): inhibin subunit beta C [K04667, K22688]
- CXCL10 (3627): C-X-C motif chemokine ligand 10 [K12671]
- IL31 (386653): interleukin 31 [K22631]
- CCL4L1 (388372): C-C motif chemokine ligand 4 like 1 [K12964]
- GDF6 (392255): growth differentiation factor 6 [K04664, K20012]
- LEP (3952): leptin [K05424]
- LEPR (3953): leptin receptor [K05062]
- LIF (3976): LIF interleukin 6 family cytokine [K05419]
- LIFR (3977): LIF receptor subunit alpha [K05058]
- LTA (4049): lymphotoxin alpha [K05468]
- LTB (4050): lymphotoxin beta [K03157]
- LTBR (4055): lymphotoxin beta receptor [K03159]
- CCL3L3 (414062): C-C motif chemokine ligand 3 like 3 [K05408]
- CXCL9 (4283): C-X-C motif chemokine ligand 9 [K05416]
- MPL (4352): MPL proto-oncogene, thrombopoietin receptor [K05082]
- NGF (4803): nerve growth factor [K02582]
- NGFR (4804): nerve growth factor receptor [K02583]
- NODAL (4838): nodal growth differentiation factor [K04666]
- TNFRSF11B (4982): TNF receptor superfamily member 11b [K05148]
- OSM (5008): oncostatin M [K05418]
- IL20 (50604): interleukin 20 [K05444, K22667]
- IL21R (50615): interleukin 21 receptor [K05075]
- IL22 (50616): interleukin 22 [K05445]
- TNFRSF12A (51330): TNF receptor superfamily member 12A [K05149]
- ACKR4 (51554): atypical chemokine receptor 4 [K04186]
- IL23A (51561): interleukin 23 subunit alpha [K05426]
- PF4 (5196): platelet factor 4 [K05407]
- PF4V1 (5197): platelet factor 4 variant 1 [K05407]
- IL17D (53342): interleukin 17D [K05492]
- IL20RA (53832): interleukin 20 receptor subunit alpha [K05136]
- IL20RB (53833): interleukin 20 receptor subunit beta [K05137]
- PPBP (5473): pro-platelet basic protein [K10029]
- TNFRSF19 (55504): TNF receptor superfamily member 19 [K05155]
- IL17RB (55540): interleukin 17 receptor B [K05165]
- IL26 (55801): interleukin 26 [K05446]
- PRL (5617): prolactin [K05439]
- PRLR (5618): prolactin receptor [K05081]
- IL36G (56300): interleukin 36 gamma [K05487]
- CCL28 (56477): C-C motif chemokine ligand 28 [K05513]
- IFNK (56832): interferon kappa [K05441]
- ACKR3 (57007): atypical chemokine receptor 3 [K04304]
- CXCL16 (58191): C-X-C motif chemokine ligand 16 [K10035]
- IL22RA1 (58985): interleukin 22 receptor subunit alpha 1 [K05138]
- IL21 (59067): interleukin 21 [K05434]
- EDA2R (60401): ectodysplasin A2 receptor [K05163]
- TNFRSF17 (608): TNF receptor superfamily member 17 [K05153]
- CCL1 (6346): C-C motif chemokine ligand 1 [K05514]
- CCL2 (6347): C-C motif chemokine ligand 2 [K14624]
- CCL3 (6348): C-C motif chemokine ligand 3 [K05408]
- CCL3L1 (6349): C-C motif chemokine ligand 3 like 1 [K05408]
- CCL4 (6351): C-C motif chemokine ligand 4 [K12964]
- CCL5 (6352): C-C motif chemokine ligand 5 [K12499]
- CCL7 (6354): C-C motif chemokine ligand 7 [K05509]
- CCL8 (6355): C-C motif chemokine ligand 8 [K16596]
- CCL11 (6356): C-C motif chemokine ligand 11 [K16597]
- CCL13 (6357): C-C motif chemokine ligand 13 [K16595]
- CCL14 (6358): C-C motif chemokine ligand 14 [K05514, K21092]
- CCL15 (6359): C-C motif chemokine ligand 15 [K05511]
- CCL16 (6360): C-C motif chemokine ligand 16 [K05514, K21093]
- CCL17 (6361): C-C motif chemokine ligand 17 [K05514, K21083]
- CCL18 (6362): C-C motif chemokine ligand 18 [K05514, K21094]
- CCL19 (6363): C-C motif chemokine ligand 19 [K05512]
- CCL20 (6364): C-C motif chemokine ligand 20 [K14625]
- CCL21 (6366): C-C motif chemokine ligand 21 [K16062]
- CCL22 (6367): C-C motif chemokine ligand 22 [K05514, K21095]
- CCL23 (6368): C-C motif chemokine ligand 23 [K05511]
- CCL24 (6369): C-C motif chemokine ligand 24 [K05514, K21097]
- CCL25 (6370): C-C motif chemokine ligand 25 [K13072]
- CXCL6 (6372): C-X-C motif chemokine ligand 6 [K05506]
- CXCL11 (6373): C-X-C motif chemokine ligand 11 [K12672]
- CXCL5 (6374): C-X-C motif chemokine ligand 5 [K05506]
- XCL1 (6375): X-C motif chemokine ligand 1 [K05507]
- CX3CL1 (6376): C-X3-C motif chemokine ligand 1 [K05508]
- CXCL12 (6387): C-X-C motif chemokine ligand 12 [K10031]
- CRLF2 (64109): cytokine receptor like factor 2 [K05078]
- CXCR5 (643): C-X-C motif chemokine receptor 5 [K04190]
- IL25 (64806): interleukin 25 [K05493]
- BMP2 (650): bone morphogenetic protein 2 [K04662, K21283]
- BMP3 (651): bone morphogenetic protein 3 [K05496]
- BMP4 (652): bone morphogenetic protein 4 [K04662]
- BMP5 (653): bone morphogenetic protein 5 [K04663]
- BMP6 (654): bone morphogenetic protein 6 [K16620]
- BMP7 (655): bone morphogenetic protein 7 [K16621]
- BMP8B (656): bone morphogenetic protein 8b [K16622]
- BMPR1A (657): bone morphogenetic protein receptor type 1A [K04673; EC 2.7.11.30]
- BMPR1B (658): bone morphogenetic protein receptor type 1B [K13578; EC 2.7.11.30]
- BMPR2 (659): bone morphogenetic protein receptor type 2 [K04671; EC 2.7.11.30]
- XCL2 (6846): X-C motif chemokine ligand 2 [K05507]
- TGFB1 (7040): transforming growth factor beta 1 [K13375]
- TGFB2 (7042): transforming growth factor beta 2 [K13376]
- TGFB3 (7043): transforming growth factor beta 3 [K13377]
- TGFBR1 (7046): transforming growth factor beta receptor 1 [K04674; EC 2.7.11.30]
- TGFBR2 (7048): transforming growth factor beta receptor 2 [K04388; EC 2.7.11.30]
- THPO (7066): thrombopoietin [K06854]
- TNF (7124): tumor necrosis factor [K03156]
- TNFRSF1A (7132): TNF receptor superfamily member 1A [K03158]
- TNFRSF1B (7133): TNF receptor superfamily member 1B [K05141]
- TNFSF4 (7292): TNF superfamily member 4 [K05469]
- CCR2 (729230): C-C motif chemokine receptor 2 [K04177]
- TNFRSF4 (7293): TNF receptor superfamily member 4 [K05142]
- RELL1 (768211): RELT like 1 [K26541]
- IL1R2 (7850): interleukin 1 receptor type 2 [K04387]
- CXCR4 (7852): C-X-C motif chemokine receptor 4 [K04189]
- GDF5 (8200): growth differentiation factor 5 [K04664]
- INHBE (83729): inhibin subunit beta E [K04667, K22689]
- IL38 (84639): interleukin 1 family member 10 [K05488]
- IL17RC (84818): interleukin 17 receptor C [K05166]
- RELT (84957): RELT TNF receptor [K05156]
- TSLP (85480): thymic stromal lymphopoietin [K05436]
- TNFSF11 (8600): TNF superfamily member 11 [K05473]
- TNFRSF25 (8718): TNF receptor superfamily member 25 [K05160]
- TNFSF14 (8740): TNF superfamily member 14 [K05477]
- TNFSF13 (8741): TNF superfamily member 13 [K05475]
- TNFSF12 (8742): TNF superfamily member 12 [K05474]
- TNFSF10 (8743): TNF superfamily member 10 [K04721]
- TNFSF9 (8744): TNF superfamily member 9 [K05472]
- TNFRSF14 (8764): TNF receptor superfamily member 14 [K05152]
- TNFRSF6B (8771): TNF receptor superfamily member 6b [K05143]
- TNFRSF18 (8784): TNF receptor superfamily member 18 [K05154]
- TNFRSF11A (8792): TNF receptor superfamily member 11a [K05147]
- TNFRSF10D (8793): TNF receptor superfamily member 10d [K04722, K22702]
- TNFRSF10C (8794): TNF receptor superfamily member 10c [K04722, K22701]
- TNFRSF10B (8795): TNF receptor superfamily member 10b [K04722]
- TNFRSF10A (8797): TNF receptor superfamily member 10a [K04722]
- IL18RAP (8807): interleukin 18 receptor accessory protein [K05174]
- IL36R (8808): interleukin 1 receptor like 2 [K05172]
- IL18R1 (8809): interleukin 18 receptor 1 [K05173]
- TNFSF18 (8995): TNF superfamily member 18 [K05479]
- ACVR1 (90): activin A receptor type 1 [K04675; EC 2.7.11.30]
- IL33 (90865): interleukin 33 [K12967]
- ACVR1B (91): activin A receptor type 1B [K13567; EC 2.7.11.30]
- IL33R (9173): interleukin 1 receptor like 1 [K05171]
- OSMR (9180): oncostatin M receptor [K05057]
- ACVR2A (92): activin A receptor type 2A [K04670; EC 2.7.11.30]
- CD4 (920): CD4 molecule [K06454]
- BMP15 (9210): bone morphogenetic protein 15 [K05498]
- IL32 (9235): interleukin 32 [K22632]
- ACVR2B (93): activin A receptor type 2B [K13596; EC 2.7.11.30]
- CD27 (939): CD27 molecule [K05144]
- ACVRL1 (94): activin A receptor like type 1 [K13594; EC 2.7.11.30]
- TNFRSF8 (943): TNF receptor superfamily member 8 [K05145]
- TNFSF8 (944): TNF superfamily member 8 [K05471]
- IL27RA (9466): interleukin 27 receptor subunit alpha [K19598]
- GDF15 (9518): growth differentiation factor 15 [K05504]
- CXCL14 (9547): C-X-C motif chemokine ligand 14 [K10033]
- CCL4L2 (9560): C-C motif chemokine ligand 4 like 2 [K12964]
- GDF3 (9573): growth differentiation factor 3 [K22672]
- CD40 (958): CD40 molecule [K03160]
- CD40LG (959): CD40 ligand [K03161]
- CD70 (970): CD70 molecule [K05470]
- TNFSF15 (9966): TNF superfamily member 15 [K05478]

Network elements:
- BMP15 signaling pathway (N01455): BMP15 -> (BMPR2+BMPR1B) -> (SMAD1,SMAD5,SMAD9) == SMAD4
- Myostatin signaling pathway (N01457): MSTN -> (ACVR2B+(ACVR1B,TGFBR1)) -> (SMAD1,SMAD5,SMAD9) == SMAD4

Drugs:
- Etanercept (USAN/INN); Interferon alfa-2a (USAN/INN); Interferon beta-1b (USAN/INN); Interferon gamma-1b (USAN/INN); Aldesleukin (USAN/INN); Thalidomide (JAN/USP/INN); Pirfenidone (JAN/USAN/INN); Tocilizumab (USAN/INN); Adalimumab (USAN/INN); Infliximab (USAN/INN); Mirimostim (JAN/INN); Somatropin (USP/INN); Celmoleukin (genetical recombination) (JP18); Interferon alfacon-1 (USAN/INN); Interferon alfa-2b (USAN); Peginterferon alfa-2a (USAN/INN); Peginterferon alfa-2b (USAN/INN); Teceleukin (USAN); Anakinra (USAN/INN); Basiliximab (USAN/INN); Belimumab (USAN); Binetrakin (USAN/INN); Ancriviroc (USAN/INN); Epoetin alfa (USAN/INN); Epoetin beta (USAN/INN); Filgrastim (USP/INN); Nartograstim (genetical recombination) (JAN); Lenograstim (USAN/INN); Interferon beta (JAN); Interferon alfa (NAMALWA) (JP18); Interferon gamma-1a (genetical recombination) (JAN); Certolizumab pegol (USAN/INN); Daclizumab (USAN/INN); Daniplestim (USAN/INN); Dapiclermin (USAN/INN); Darbepoetin alfa (USAN/INN); Denileukin diftitox (USAN/INN); Denosumab (USAN); Dibotermin alfa (USAN/INN); Eltrombopag olamine (JAN/USAN); Epoetin delta (USAN); Fontolizumab (USAN/INN); Golimumab (USAN/INN); Iboctadekin (USAN/INN); Ilodecakin (USAN/INN); Interferon alfa-n1 (USAN); Interferon alfa-n3 (USAN); Interferon beta-1a (USAN); Iratumumab (USAN); Lenalidomide (JAN/USAN/INN); Lenercept (USAN/INN); Leridistim (USAN/INN); Mapatumumab (USAN/INN); Mepolizumab (USAN/INN); Metreleptin (USAN/INN); Milodistim (USAN/INN); Molgramostim (USAN/INN); Muplestim (USAN/INN); Nerelimomab (USAN/INN); Onercept (USAN/INN); Oprelvekin (USAN/INN); Pascolizumab (USAN/INN); Pegnartograstim (USAN/INN); Pegsunercept (USAN); Pegvisomant (USAN/INN); Priliximab (USAN/INN); Ruplizumab (USAN/INN); Sargramostim (USP/INN); Somatrem (USAN); Stamulumab (USAN); Teneliximab (USAN/INN); Toralizumab (USAN/INN); Vicriviroc maleate (USAN); Zanolimumab (USAN/INN); Apilimod mesylate (USAN); Aplaviroc hydrochloride (USAN); Belagenpumatucel-L (USAN); Rilonacept (USAN/INN); Maraviroc (JAN/INN); Pegfilgrastim (USAN/INN); Afelimomab (INN); Tasonermin (INN); Interferon gamma-n1 (JAN); Albinterferon alfa-2b (USAN); Baminercept (USAN/INN); Briobacept (USAN); Plerixafor (JAN/USAN/INN); Pomalidomide (JAN/USAN/INN); Reparixin (USAN/INN); Reslizumab (USAN); Romiplostim (USAN/INN); Totrombopag choline (USAN); Ustekinumab (USAN/INN); Canakinumab (USAN/INN); Denenicokin (USAN/INN); Ibalizumab (USAN/INN); Brentuximab vedotin (USAN/INN); Briakinumab (USAN/INN); Fresolimumab (USAN/INN); Lebrikizumab (USAN/INN); Linifanib (USAN/INN); Siltuximab (USAN/INN); Sotatercept (USAN/INN); Atacicept (USAN/INN); Mogamulizumab (USAN); Lenalidomide hydrate (JAN); Benralizumab (USAN/INN); Carlumab (USAN); Cenicriviroc (USAN/INN); Cenicriviroc mesylate (USAN); Drozitumab (USAN/INN); Enavatuzumab (USAN/INN); Enokizumab (USAN/INN); Gevokizumab (USAN/INN); Mavrilimumab (USAN/INN); Oxelumab (USAN/INN); Ozoralizumab (USAN); Peginesatide (USAN/INN); Peginesatide acetate (JAN/USAN); Secukinumab (USAN/INN); Tralokinumab (USAN/INN); Urelumab (USAN/INN); Epoetin beta pegol (genetical recombination) (JAN); Epoetin epsilon (INN); Litgenprostucel-L (USAN); Brodalumab (USAN); Ixekizumab (USAN); Navarixin (USAN); Peginterferon lambda-1a (USAN); Sirukumab (USAN); Tabalumab (USAN); Sarilumab (USAN); Pateclizumab (USAN); Lipegfilgrastim (USAN); Avatrombopag (USAN/INN); Avatrombopag maleate (JAN/USAN); Balugrastim (USAN/INN); Elubrixin (USAN); Vorsetuzumab mafodotin (USAN/INN); Vorsetuzumab (USAN/INN); Ramatercept (USAN/INN); Dupilumab (USAN/INN); Vercirnon (USAN/INN); Vercirnon sodium (USAN); Danirixin (USAN/INN); Tildrakizumab (USAN); Elubrixin tosylate (USAN); Guselkumab (USAN/INN); Lusutrombopag (JAN/USAN/INN); Peginterferon beta-1a (USAN/INN); Epoetin theta (INN); Epoetin zeta (INN); Momelotinib hydrochloride hydrate (JAN); Afasevikumab (USAN/INN); Brazikumab (USAN/INN); Plozalizumab (USAN/INN); Pegteograstim (INN); Ropeginterferon alfa-2b (INN); Cenegermin (INN); Domagrozumab (USAN/INN); Risankizumab (USAN/INN); Satralizumab (USAN/INN); Nemolizumab (USAN/INN); Anifrolumab (USAN); Gimsilumab (USAN/INN); Letolizumab (USAN/INN); Mirikizumab (USAN/INN); Tibulizumab (USAN/INN); Atesidorsen (USAN/INN); Atesidorsen sodium (USAN); Eflapegrastim (USAN/INN); Somavaratan (USAN/INN); Pegilodecakin (USAN/INN); Emactuzumab (USAN/INN); Landogrozumab (USAN/INN); Lenzilumab (USAN/INN); Trevogrumab (USAN/INN); Bermekimab (USAN); Taldefgrobep alfa (USAN/INN); Vonlerolizumab (USAN/INN); Pexidartinib (USAN/INN); Pexidartinib hydrochloride (JAN/USAN); Camidanlumab (USAN); Camidanlumab tesirine (USAN); Otilimab (USAN); Bleselumab (USAN/INN); Edicotinib (USAN); Edicotinib hydrochloride (USAN); Leronlimab (USAN/INN); Etokimab (USAN); Selicrelumab (USAN/INN); Quetmolimab (USAN); Mavorixafor (USAN); Bimekizumab (USAN/INN); Idecabtagene vicleucel (USAN); Belantamab (USAN/INN); Belantamab mafodotin (USAN); Ravagalimab (USAN/INN); Romilkimab (USAN/INN); Iscalimab (USAN/INN); Bempegaldesleukin (USAN/INN); Luspatercept (USAN/INN); Opinercept (INN); Ascrinvacumab (USAN/INN); Lazucirnon (USAN); Lazucirnon hydrochloride (USAN); Inbakicept (USAN/INN); Fletikumab (USAN/INN); Isunakinra (USAN/INN); Tezepelumab (USAN/INN); Melrilimab (USAN); Apitegromab (USAN); Vixarelimab (USAN); Nogapendekin alfa (USAN/INN); Astegolimab (USAN/INN); Imsidolimab (USAN); Bintrafusp alfa (USAN/INN); Rozibafusp alfa (USAN/INN); Ponsegromab (USAN); Axatilimab (USAN/INN); Efmarodocokin alfa (USAN/INN); Efbemalenograstim alfa (USAN/INN); Pavurutamab (USAN); Ilacirnon (USAN); Ilacirnon sodium (USAN); Itepekimab (USAN/INN); Pacanalotamab (USAN); Spesolimab (USAN/INN); Balixafortide (USAN/INN); Ianalumab (USAN/INN); Ragifilimab (USAN/INN); Depemokimab (USAN); Teclistamab (USAN/INN); Sotigalimab (USAN); Linvoseltamab (USAN); Vimseltinib (USAN/INN); Boserolimab (USAN); Izokibep (USAN/INN); Motixafortide (USAN/INN); Motixafortide acetate (USAN); Ordesekimab (USAN); Pivekimab (USAN); Pivekimab sunirine (USAN); Ciltacabtagene autoleucel (USAN/INN); Rezpegaldesleukin (USAN); Vilamakitug (USAN); Nemvaleukin alfa (USAN/INN); Sibeprenlimab (USAN/INN); Tozorakimab (USAN/INN); Melredableukin alfa (USAN/INN); Ozekibart (USAN); Dazukibart (USAN); Lusvertikimab (USAN/INN); Olokizumab (INN); Rocatinlimab (USAN/INN); Zilurgisertib (USAN/INN); Zilurgisertib fumarate (USAN); Amlitelimab (USAN/INN); Eltrekibart (USAN); Frexalimab (USAN/INN); Nanrilkefusp alfa (USAN/INN); Pegenzileukin (USAN/INN); Quisovalimab (USAN/INN); Emapticap pegol (INN); Olaptesed pegol (INN); Adakitug (USAN); Fidrisertib (USAN/INN); Anumigilimab (USAN/INN); Bempikibart (USAN/INN); Levilimab (INN); Tulisokibart (USAN/INN); Casdozokitug (USAN/INN); Eciskafusp alfa (USAN/INN); Zigakibart (USAN/INN); Linavonkibart (USAN/INN); Povetacicept (USAN/INN); Ziltivekimab (USAN/INN); Falbikitug (USAN/INN); Eltrombopag choline; Temtokibart (USAN/INN); Lifileucel (USAN/INN); Imzokitug (USAN); Imneskibart (USAN); Lunlekitug (USAN); Rilogrotug (USAN); Tivumecirnon (USAN/INN); Tivumecirnon besylate (USAN); Nogapendekin alfa inbakicept; Elritercept (USAN/INN); Ingitamig (USAN); Vopikitug (USAN/INN); Vamikibart (USAN/INN); Pimicotinib (USAN/INN); Pimicotinib hydrochloride (USAN); Duvakitug (USAN/INN); Tilrekimig (USAN); Verekitug (USAN/INN); Ompekimig (USAN); Etentamig (USAN/INN); Cibotercept (USAN/INN); Visugromab (USAN/INN); Efepoetin alfa (INN); Abiprubart (USAN/INN); Onvapegleukin alfa (USAN/INN); Pacibekitug (USAN/INN); Lunsekimig (USAN/INN); Bexatamig (USAN/INN); Revakinagene taroretcel (USAN/INN); Solrikitug (USAN/INN); Tagmokitug (USAN); Simepdekinra (USAN); Icotrokinra hydrochloride (JAN/USAN); Efpixileukin alfa (USAN); Tolododekin alfa (USAN); Ordastobart (USAN); Icotrokinra (USAN/INN); Azirkitug (USAN/INN); Brivekimig (USAN/INN); Canverixin (USAN); Donzakimig (USAN/INN); Galvokimig (USAN/INN); Vimseltinib dihydrate; Aletekitug (USAN/INN); Nebokitug (USAN/INN); Cizutamig (USAN/INN); Afimkibart (USAN/INN); Lanerkitug (USAN/INN); Sonelokimab (USAN/INN)

References:
- Turner MD et al. Cytokines and chemokines: At the crossroads of cell signalling and inflammatory disease. Biochim Biophys Acta 1843:2563-2582 (2014) doi:10.1016/j.bbamcr.2014.05.014
- Brocker C et al. Evolutionary divergence and functions of the human interleukin (IL) gene family. Hum Genomics 5:30-55 (2010) doi:10.1186/1479-7364-5-1-30
- Akdis M et al. Interleukins (from IL-1 to IL-38), interferons, transforming growth factor beta, and TNF-alpha: Receptors, functions, and roles in diseases. J Allergy Clin Immunol 138:984-1010 (2016) doi:10.1016/j.jaci.2016.06.033
- Boulanger MJ and Garcia KC. Shared cytokine signaling receptors: structural insights from the gp130 system. Adv Protein Chem 68:107-46 (2004) doi:10.1016/S0065-3233(04)68004-1
- Allan SM et al. Interleukin-1 and neuronal injury. Nat Rev Immunol 5:629-40 (2005) doi:10.1038/nri1664
- Lopetuso LR et al. Opposing Functions of Classic and Novel IL-1 Family Members in Gut Health and Disease. Front Immunol 4:181 (2013) doi:10.3389/fimmu.2013.00181
- Iwakura Y et al. Functional specialization of interleukin-17 family members. Immunity 34:149-62 (2011) doi:10.1016/j.immuni.2011.02.012
- Fischer P and Hilfiker-Kleiner D. Survival pathways in hypertrophy and heart failure: the gp130-STAT3 axis. Basic Res Cardiol 102:279-97 (2007) doi:10.1007/s00395-007-0658-z
- Richards CD. The enigmatic cytokine oncostatin m and roles in disease. ISRN Inflamm 2013:512103 (2013) doi:10.1155/2013/512103
- Zhang Q et al. Structures and biological functions of IL-31 and IL-31 receptors. Cytokine Growth Factor Rev 19:347-56 (2008) doi:10.1016/j.cytogfr.2008.08.003
- Meenhuis A et al. The deubiquitinating enzyme DUB2A enhances CSF3 signalling by attenuating lysosomal routing of the CSF3 receptor. Biochem J 434:343-51 (2011) doi:10.1042/BJ20101628
- de Weerd NA and Nguyen T. The interferons and their receptors--distribution and regulation. Immunol Cell Biol 90:483-91 (2012) doi:10.1038/icb.2012.9
- Aggarwal BB. Signalling pathways of the TNF superfamily: a double-edged sword. Nat Rev Immunol 3:745-56 (2003) doi:10.1038/nri1184
- Ashkenazi A. Targeting death and decoy receptors of the tumour-necrosis factor superfamily. Nat Rev Cancer 2:420-30 (2002) doi:10.1038/nrc821
- Seeger P et al. The TGF-beta superfamily in dendritic cell biology. Cytokine Growth Factor Rev 26:647-57 (2015) doi:10.1016/j.cytogfr.2015.06.002
- Wakefield LM and Hill CS. Beyond TGFbeta: roles of other TGFbeta superfamily members in cancer. Nat Rev Cancer 13:328-41 (2013) doi:10.1038/nrc3500
- Mueller TD and Nickel J. Promiscuity and specificity in BMP receptor activation. FEBS Lett 586:1846-59 (2012) doi:10.1016/j.febslet.2012.02.043
